Organism: Oryza sativa

Steps in order:

Step 1. (+)-abscisic acid 8'-hydroxylase
Equation: ABA + NADPH + H+ + O2 => 8'-hydroxyabscisate + NADP+ + H2O
Location: cytosol
Catalyst: (+)-abscisic acid 8'-hydroxylase, (+)-abscisic acid 8'-hydroxylase activity (EC 1.14.14.137)
(+)-abscisate is converted into 8'-hydroxyabscisate by enzymatic activity of (+)-abscisic acid 8'-hydroxylase.
test
Where:
  ABA = (+)-abscisate
  (+)-abscisic acid 8'-hydroxylase = any of cytochrome P450 (LOC_OS02G47470.1) (CYP707A5), cytochrome P450 (LOC_OS09G28390.1) (CYP707A7)
Next: step 2

Step 2. 8'-hydroxyabscisate->phaseic acid
Equation: 8'-hydroxyabscisate => phaseic acid
Location: cytosol
Spontaneous conversion of 8'-hydroxyabscisate to phaseic acid
Next: step 3

Step 3. phaseic acid+a reduced electron acceptor->dihydroxyphaseic acid+an oxidized acceptor
Equation: phaseic acid + hydrogen donor => dihydroxyphaseic acid + an oxidized electron acceptor
Location: cytosol
Phaseic acid is converted into dihydroxyphaseic acid by enzymatic activity of an unknown gene product.
Where:
  dihydroxyphaseic acid = dihydrophaseic acid
  an oxidized electron acceptor = electron acceptor

Participating genes (2): CYP707A5, CYP707A7

Pathway: Phaseic acid biosynthesis
Plant Reactome R-OSA-1119609; GO: phaseic acid biosynthetic process (GO:0010379)

Part of: Secondary metabolism

Phaseic acid biosynthesis. The inactivation of ABA via PA
Data source: RiceCyc